MNXR121247: aspartate/glutamate leucyltransferase

Reaction: N-terminal L-leucyl-L-aspartate residue (MNXM163479) + a tRNALeu (MNXM90880) = L-alpha-aspartyl group (MNXM729807) + an L-leucyl-[tRNALeu] (MNXM8390)
Not balanced or not checked.
EC numbers: 2.3.2.29 (aspartate/glutamate leucyltransferase)

The same reaction in each source database:
- MetaCyc RXN-17899: an L-leucyl-[tRNALeu] + an N-terminal L-aspartyl-[protein] => a [protein] N-terminal L-leucyl-L-aspartate + a tRNALeu + H+
- ModelSEED rxn43057: Charged-LEU-tRNAs + Proteins-With-N-Terminal-Asp = H+ + LEU-tRNAs + N-terminal-L-leucyl-L-aspartyl-Protein
